Reaction: NADH (MNXM10) + 2-chloromaleylacetic acid (MNXM34930) = Maleylacetate (MNXM1363850) + 2 H(+) (MNXM1) + chloride (MNXM735978) + NAD(+) (MNXM8)
Mass and charge balanced.

The same reaction in each source database:
- ModelSEED: NADH + 2-Chloromaleylacetate = NAD + Cl- + Maleylacetate

Names: R05355; maleylacetate reductase
EC numbers: 1.3.1.32 (maleylacetate reductase)
Source identifiers: ModelSEED rxn06904
MetaNetX MNXR197943
